# T-box(Lys) - Bacillales

Organism: Bacillales
Source: RegPrecise 3
Regulator type: RNA regulatory element
Genomes: Bacillus clausii KSM-K16 (1 genes); Bacillus cereus ATCC 14579 (1 genes); Bacillus halodurans C-125 (1 genes); Bacillus pumilus SAFR-032 (1 genes); Paenibacillus sp. JDR-2 (2 genes); Bacillus amyloliquefaciens FZB42 (1 genes)

Regulated gene orthologs, most conserved first:
- lysX (Lysine permease, MFS family): 4 of 6 genomes (ABC1998, BH0807, BPUM_2348, RBAM_024030)
- lysS (Lysyl-tRNA synthetase (class I) (EC 6.1.1.6)): 1 of 6 genomes (BC2535)
- asd (Aspartate-semialdehyde dehydrogenase (EC 1.2.1.11)): 1 of 6 genomes (Pjdr2_2936)
- glnS2 (Glutaminyl-tRNA synthetase paralog): 1 of 6 genomes (Pjdr2_4142)

Biological process: Amino acid metabolism
Effector: Lys-tRNA
Regulator family: RF00230
